Tetrahydrofolate interconversion in Mycoplasmopsis agalactiae (strain NCTC 10123 / CIP 59.7 / PG2) (Mycoplasma agalactiae)

Class: One-carbon metabolism

Member: Serine hydroxymethyltransferase, gene glyA (MAG0700), UniProt A5IXK9, EC 2.1.2.1
  (6R)-5,10-methylene-5,6,7,8-tetrahydrofolate + glycine + H2O = (6S)-5,6,7,8-tetrahydrofolate + L-serine [RHEA:15481]
  Cofactors: pyridoxal 5'-phosphate
  Location: Cytoplasm
  Evidence for the pathway: by sequence model
